HRCT1 (Homo sapiens): relations recorded in Comparative Toxicogenomics Database

HRCT1 is affected by N(alpha)-methyl-L-tryptophan [PMID 31054353]; aflatoxin B1 [PMID 21641981]; benzo[a]pyrene [PMID 22316170]; bisphenol A [PMID 27685785]; butanal [PMID 26079696]; cadmium atom [PMID 35301059]; calcitriol [PMID 21592394, 26485663]; copper(II) sulfate [PMID 19549813]; cyclosporin A [PMID 20106945]; mono(2-ethylhexyl) phthalate [PMID 36695872]; nickel atom [PMID 25583101]; paracetamol [PMID 29067470, 33387578]; pentanal [PMID 26079696]; perfluorononanoic acid [PMID 32588087]; silicon dioxide [PMID 34973136]; temozolomide [PMID 31758290]; testosterone [PMID 21592394]; tris(2-butoxyethyl) phosphate [PMID 29024780].